Participants:
- a long-chain fatty acyl-CoA [long-chain fatty acyl-CoA(4−)]: CHEBI:83139; formula C22H31N7O17P3SR, charge -4; SMILES *C(=O)SCCNC(=O)CCNC(=O)[C@H](O)C(C)(C)COP(=O)([O-])OP(=O)([O-])OC[C@H]1O[C@@H](n2cnc3c(N)ncnc32)[C@H](O)[C@@H]1OP(=O)([O-])[O-]
- acetyl-CoA [acetyl-CoA(4−)]: CHEBI:57288; formula C23H34N7O17P3S, charge -4; SMILES CC(=O)SCCNC(=O)CCNC(=O)[C@H](O)C(C)(C)COP(=O)([O-])OP(=O)([O-])OC[C@H]1O[C@@H](n2cnc3c(N)ncnc32)[C@H](O)[C@@H]1OP(=O)([O-])[O-]
- a long-chain 3-oxo-fatty acyl-CoA [long-chain 3-oxo-fatty acyl-CoA(4−)]: CHEBI:136758; formula C24H33N7O18P3SR, charge -4; SMILES *C(=O)CC(=O)SCCNC(=O)CCNC(=O)[C@H](O)C(C)(C)COP(=O)([O-])OP(=O)([O-])OC[C@H]1O[C@@H](n2cnc3c(N)ncnc32)[C@H](O)[C@@H]1OP(=O)([O-])[O-]
- CoA [coenzyme A(4−)]: CHEBI:57287; formula C21H32N7O16P3S, charge -4; SMILES CC(C)(COP(=O)([O-])OP(=O)([O-])OC[C@H]1O[C@@H](n2cnc3c(N)ncnc32)[C@H](O)[C@@H]1OP(=O)([O-])[O-])[C@@H](O)C(=O)NCCC(=O)NCCS
Reaction SMILES (left to right): *C(=O)SCCNC(=O)CCNC(=O)[C@H](O)C(C)(C)COP(=O)([O-])OP(=O)([O-])OC[C@H]1O[C@@H](N2C=NC3=C2N=CN=C3N)[C@H](O)[C@@H]1OP(=O)([O-])[O-].CC(=O)SCCNC(=O)CCNC(=O)[C@H](O)C(C)(C)COP(=O)([O-])OP(=O)([O-])OC[C@H]1O[C@@H](N2C=NC3=C2N=CN=C3N)[C@H](O)[C@@H]1OP(=O)([O-])[O-]>>*C(=O)CC(=O)SCCNC(=O)CCNC(=O)[C@H](O)C(C)(C)COP(=O)([O-])OP(=O)([O-])OC[C@H]1O[C@@H](N2C=NC3=C2N=CN=C3N)[C@H](O)[C@@H]1OP(=O)([O-])[O-].CC(C)(COP(=O)([O-])OP(=O)([O-])OC[C@H]1O[C@@H](N2C=NC3=C2N=CN=C3N)[C@H](O)[C@@H]1OP(=O)([O-])[O-])[C@@H](O)C(=O)NCCC(=O)NCCS
Status: approved, chemically balanced.

Enzymes curated in Swiss-Prot (17 proteins, 8 organisms):
- Homo sapiens (Human): ACAA1, 3-ketoacyl-CoA thiolase, peroxisomal (P09110; physiological direction right-to-left; curator inference; PMID:2882519); SCP2, Sterol carrier protein 2 (P22307; physiological direction right-to-left; by similarity); HADHB, Trifunctional enzyme subunit beta, mitochondrial (P55084; physiological direction right-to-left; experimental; PMID:1550553, PMID:7958339, PMID:8135828, PMID:8163672, PMID:8651282, PMID:16423905)
- Rattus norvegicus (Rat): Acaa1b, 3-ketoacyl-CoA thiolase B, peroxisomal (P07871; physiological direction right-to-left; by similarity); Scp2, Sterol carrier protein 2 (P11915; physiological direction right-to-left; experimental; PMID:8063752, PMID:9245689, PMID:9325339); Acaa1a, 3-ketoacyl-CoA thiolase A, peroxisomal (P21775; physiological direction right-to-left; experimental; PMID:9325339); Hadhb, Trifunctional enzyme subunit beta, mitochondrial (Q60587; physiological direction right-to-left; by similarity)
- Bos taurus (Bovine): HADHB, Trifunctional enzyme subunit beta, mitochondrial (O46629; physiological direction right-to-left; by similarity); SCP2, Sterol carrier protein 2 (P07857; physiological direction right-to-left; by similarity)
- Gallus gallus (Chicken): SCP2, Sterol carrier protein 2 (Q07598; physiological direction right-to-left; by similarity)
- Macaca fascicularis (Crab-eating macaque) (Cynomolgus monkey): HADHB, Trifunctional enzyme subunit beta, mitochondrial (Q8HXX4; physiological direction right-to-left; by similarity)
- Mus musculus (Mouse): Scp2, Sterol carrier protein 2 (P32020; physiological direction right-to-left; by similarity); Acaa1b, 3-ketoacyl-CoA thiolase B, peroxisomal (Q8VCH0; physiological direction right-to-left; by similarity); Acaa1a, 3-ketoacyl-CoA thiolase A, peroxisomal (Q921H8; physiological direction right-to-left; by similarity); Hadhb, Trifunctional enzyme subunit beta, mitochondrial (Q99JY0; physiological direction right-to-left; by similarity)
- Oryctolagus cuniculus (Rabbit): SCP2, Sterol carrier protein 2 (O62742; physiological direction right-to-left; by similarity)
- Pan troglodytes (Chimpanzee): HADHB, Trifunctional enzyme subunit beta, mitochondrial (Q5R1W7; physiological direction right-to-left; by similarity)

These participants make up RHEA:78899: a long-chain fatty acyl-CoA + acetyl-CoA = a long-chain 3-oxo-fatty acyl-CoA + CoA
Gene Ontology function: GO:0003988 acetyl-CoA C-acyltransferase activity
Comment: Parent reaction
Specific form of: an acyl-CoA + acetyl-CoA = a 3-oxoacyl-CoA + CoA (RHEA:21564)
General form of 31 reaction(s):
- tetradecanoyl-CoA + acetyl-CoA = 3-oxohexadecanoyl-CoA + CoA (RHEA:18161)
- dodecanoyl-CoA + acetyl-CoA = 3-oxotetradecanoyl-CoA + CoA (RHEA:31091)
- hexadecanoyl-CoA + acetyl-CoA = 3-oxooctadecanoyl-CoA + CoA (RHEA:35279)
- 3-oxo-(9Z-octadecenoyl)-CoA + CoA = (7Z)-hexadecenoyl-CoA + acetyl-CoA (RHEA:47400)
- 3-oxo-(7Z-hexadecenoyl)-CoA + CoA = (5Z)-tetradecenoyl-CoA + acetyl-CoA (RHEA:47444)
- 3-oxo-(5Z-tetradecenoyl)-CoA + CoA = (3Z)-dodecenoyl-CoA + acetyl-CoA (RHEA:47460)
- eicosanoyl-CoA + acetyl-CoA = 3-oxodocosanoyl-CoA + CoA (RHEA:78583)
- octadecanoyl-CoA + acetyl-CoA = 3-oxoeicosanoyl-CoA + CoA (RHEA:78599)
- 3-oxo-(9Z-hexadecenoyl)-CoA + CoA = (7Z)-tetradecenoyl-CoA + acetyl-CoA (RHEA:82935)
- 3-oxo-(7Z)-tetradecenoyl-CoA + CoA = (5Z)-dodecenoyl-CoA + acetyl-CoA (RHEA:82943)
- 3-oxo-(13Z)-docosenoyl-CoA + CoA = (11Z)-eicosenoyl-CoA + acetyl-CoA (RHEA:83095)
- 3-oxo-(11Z)-eicosenoyl-CoA + CoA = (9Z)-octadecenoyl-CoA + acetyl-CoA (RHEA:83099)
- 3-oxo-(6Z)-hexadecenoyl-CoA + CoA = (4Z)-tetradecenoyl-CoA + acetyl-CoA (RHEA:83135)
- 3-oxo-(6Z)-octadecenoyl-CoA + CoA = (4Z)-hexadecenoyl-CoA + acetyl-CoA (RHEA:83219)
- 3-oxo-(11Z)-octadecenoyl-CoA + CoA = (9Z)-hexadecenoyl-CoA + acetyl-CoA (RHEA:83251)
- 3-oxo-(11Z)-docosenoyl-CoA + CoA = (9Z)-eicosenoyl-CoA + acetyl-CoA (RHEA:83331)
- 3-oxo-(9Z)-eicosenoyl-CoA + CoA = (7Z)-octadecenoyl-CoA + acetyl-CoA (RHEA:83367)
- 3-oxo-(7Z)-octadecenoyl-CoA + CoA = (5Z)-hexadecenoyl-CoA + acetyl-CoA (RHEA:83383)
- 3-oxo-(5Z)-hexadecenoyl-CoA + CoA = (3Z)-tetradecenoyl-CoA + acetyl-CoA (RHEA:83399)
- 3-oxo-(7Z,10Z,13Z,16Z,19Z)-docosapentaenoyl-CoA + CoA = (5Z,8Z,11Z,14Z,17Z)-eicosapentaenoyl-CoA + acetyl-CoA (RHEA:84311)
- (7Z,10Z,13Z,16Z)-3-oxodocosatetraenoyl-CoA + CoA = (5Z,8Z,11Z,14Z)-eicosatetraenoyl-CoA + acetyl-CoA (RHEA:84391)
- 3-oxo-(9Z,12Z)-octadecadienoyl-CoA + CoA = (7Z,10Z)-hexadecadienoyl-CoA + acetyl-CoA (RHEA:84447)
- 3-oxo-(7Z,10Z)-hexadecadienoyl-CoA + CoA = (5Z,8Z)-tetradecadienoyl-CoA + acetyl-CoA (RHEA:84451)
- 3-oxo-(8Z)-tetradecenoyl-CoA + CoA = (6Z)-dodecenoyl-CoA + acetyl-CoA (RHEA:84455)
- 3-oxo-(9Z,12Z,15Z)-octadecatrienoyl-CoA + CoA = (7Z,10Z,13Z)-hexadecatrienoyl-CoA + acetyl-CoA (RHEA:84695)
- 3-oxo-(7Z,10Z,13Z)-hexadecatrienoyl-CoA + CoA = (5Z,8Z,11Z)-tetradecatrienoyl-CoA + acetyl-CoA (RHEA:84699)
- 3-oxo-(8Z,11Z)-tetradecadienoyl-CoA + CoA = (6Z,9Z)-dodecadienoyl-CoA + acetyl-CoA (RHEA:84703)
- 3-oxo-(6Z,9Z,12Z)-octadecatrienoyl-CoA + CoA = (4Z,7Z,10Z)-hexadecatrienoyl-CoA + acetyl-CoA (RHEA:84715)
- 3-oxo-(8Z,11Z,14Z,17Z)-eicosatetraenoyl-CoA + CoA = (6Z,9Z,12Z,15Z)-octadecatetraenoyl-CoA + acetyl-CoA (RHEA:84835)
- 3-oxo-(6Z,9Z,12Z,15Z)-octadecatetraenoyl-CoA + CoA = (4Z,7Z,10Z,13Z)-hexadecatetraenoyl-CoA + acetyl-CoA (RHEA:84839)
- 3-oxo-(8Z,11Z,14Z)-eicosatrienoyl-CoA + CoA = (6Z,9Z,12Z)-octadecatrienoyl-CoA + acetyl-CoA (RHEA:84903)
